Pathway figure: Graphic representation of apoptosis signalling pathways
Paper: Apoptosis, autophagy and unfolded protein response pathways in Arbovirus replication and pathogenesis. Mahmoud Iranpour, et al. Expert Rev Mol Med. 2016;18:e1. PMC4836210, F4
Possible Homo sapiens genes, matched automatically to the figure's text: TRADD, FADD, BID, BAX, ENDOG, APAF1

Caption: Graphic representation of apoptosis signalling pathways. Apoptosis is initiated via two different routes including extrinsic and intrinsic apoptotic pathways. The extrinsic signals are initiated by cell death ligands (e.g. FasL, APO-2L, TRAIL, TNF) and activate FADD and subsequently cleave pro-caspase-8. Cleavage of pro-caspases-8 and -10 initiate activation of caspases-8 and -10, which later can directly trigger effector caspases including caspases-3, -6 and -7. The intrinsic pathway is stimulated via DNA damage. Once DNA damage occurs, p53 is activated and induces apoptosis in a mitochondria-dependent manner. In this pathway, pro-apoptotic and antiapoptotic proteins are up- and down-regulated, leading to release of cytochrome c. Released cytochrome c later can activate caspase 9 which in turn activates caspase-3. FasL, Fas (Apo-1/CD95) ligand; TNF, tumour necrosis factor receptor TRAIL, TNF, tumour necrosis factor receptor.
